eIF4E:4E-BP (eIF4E:4E-BP [cytosol])
Signalling relations curated in SPIKE. Organism: Homo sapiens.
Generated from Reactome eIF4E_4E_BP__cytosol_1. Matched to Reactome eIF4E:4E-BP1-P [cytosol]

- Complex with members: EIF4EBP1, EIF4E